YDR261C-C (SGD:S000007394)
GO-CAM causal activity model. Organism: Saccharomyces cerevisiae S288C.

Annotated activities:
- YDR261C-C has RNA binding [PMID 9582191]
- YDR261C-C acts in retrotransposition [PMID 9582191]
Other statements:
- YDR261C-C (located in retrotransposon nucleocapsid) [PMID 9582191]